Possible Homo sapiens genes, matched automatically to the figure's text: MYD88, TRAF6, IL1B

Caption: A sketch map of immunoregulatory induced by LTAa.
Paper: Development of a Highly Efficient Hybrid Peptide That Increases Immunomodulatory Activity Via the TLR4-Mediated Nuclear Factor-κB Signaling Pathway. Lulu Zhang, et al. Int J Mol Sci. 2019 Dec;20(24):6161. PMC6940896, F13
Pathway figure: A sketch map of immunoregulatory induced by LTAa
